# Intracellular Signalling Through Adenosine Receptor A2b and Adenosine (SMP0000321, PW000446)

Organism: Homo sapiens
Category: Protein Pathway / Kinase Signaling; Gene Regulatory; Cellular Response

## Summary
Adenosine is thought to play a role in the pathophysiology of asthma. Stimulation of A2B can induce production of interleukin-8 mast cells. The adenosine receptor A2b activates G(s) proteins which lead to the activation of adenylyl cyclase which produces the secondary messenger cAMP. cAMP activates PKA (protein kinase A) which phosphorylates down stream effectors that lead to a specific cellular response. This occurs though activation of the MAPK/ERK signaling cascade.

## Steps
1. Mitogen-activated protein kinase 8 (MAPK8) => Phosphate + Mitogen-activated protein kinase 8 (MAPK8); catalyst: Dual specificity mitogen-activated protein kinase kinase 7 (MAP2K7); EC 2.7.12.2; in Cytosol
2. Transcription factor AP-1 (JUN) => Phosphate + Transcription factor AP-1 (JUN); catalyst: Mitogen-activated protein kinase 8 (MAPK8); EC 2.7.11.24; in Cytosol
3. Cyclic AMP-dependent transcription factor ATF-2 (ATF2) => Cyclic AMP-dependent transcription factor ATF-2 (ATF2) + Phosphate; catalyst: Mitogen-activated protein kinase 11 (MAPK11); EC 2.7.11.24; in Nucleus
4. Dual specificity mitogen-activated protein kinase kinase 6 (MAP2K6) => Phosphate + Dual specificity mitogen-activated protein kinase kinase 6 (MAP2K6); catalyst: Serine/threonine-protein kinase PAK 1 (PAK1), Cell division control protein 42 homolog (CDC42); in Cytosol
5. Mitogen-activated protein kinase 11 (MAPK11) => Phosphate + Mitogen-activated protein kinase 11 (MAPK11); catalyst: Dual specificity mitogen-activated protein kinase kinase 6 (MAP2K6); EC 2.7.12.2; in Cytosol
6. Serine/threonine-protein kinase PAK 1 (PAK1) + Cell division control protein 42 homolog (CDC42) => Serine/threonine-protein kinase PAK 1 (PAK1) + Cell division control protein 42 homolog (CDC42) (the change is not specified); in Cytosol
7. Protein kinase C zeta type (PRKCZ) + Partitioning defective 6 homolog alpha (PARD6A) + Cell division control protein 42 homolog (CDC42) => Protein kinase C zeta type (PRKCZ) + Partitioning defective 6 homolog alpha (PARD6A) + Cell division control protein 42 homolog (CDC42) (the change is not specified); in Cytosol
8. Mitogen-activated protein kinase kinase kinase 4 (MAP3K4) + Cell division control protein 42 homolog (CDC42) => Mitogen-activated protein kinase kinase kinase 4 (MAP3K4) + Cell division control protein 42 homolog (CDC42) (the change is not specified); spontaneous; in Cytosol
9. Cell division control protein 42 homolog (CDC42) + Guanosine triphosphate => Guanosine diphosphate + Cell division control protein 42 homolog (CDC42); catalyst: Rho guanine nucleotide exchange factor 7 (ARHGEF7); in Cytosol
10. Cyclic AMP-responsive element-binding protein 1 (CREB1) => Cyclic AMP-responsive element-binding protein 1 (CREB1) + Phosphate; catalyst: cAMP-dependent protein kinase catalytic subunit beta (PRKACB); EC 2.7.11.11; in Nucleus
11. Serine/threonine-protein kinase B-raf (BRAF) + Ras-related protein Rap-1A (RAP1A) => Serine/threonine-protein kinase B-raf (BRAF) + Ras-related protein Rap-1A (RAP1A) (the change is not specified); in Cytosol
12. Ribosomal protein S6 kinase alpha-1 (RPS6KA1) => Phosphate + Ribosomal protein S6 kinase alpha-1 (RPS6KA1); catalyst: Cell division control protein 42 homolog (CDC42), Partitioning defective 6 homolog alpha (PARD6A), Protein kinase C zeta type (PRKCZ); EC 2.7.11.13; in Cytosol
13. Bcl2-associated agonist of cell death (BAD) => Phosphate + Bcl2-associated agonist of cell death (BAD); catalyst: Ribosomal protein S6 kinase alpha-1 (RPS6KA1); EC 2.7.11.1; in Cytosol
14. Nuclear factor NF-kappa-B p105 subunit (NFKB1) + Nuclear factor NF-kappa-B p100 subunit (NFKB2) + NF-kappa-B inhibitor alpha (NFKBIA) => Nuclear factor NF-kappa-B p105 subunit (NFKB1) + Nuclear factor NF-kappa-B p100 subunit (NFKB2) + NF-kappa-B inhibitor alpha (NFKBIA) (the change is not specified); spontaneous; in Cytosol
15. NF-kappa-B inhibitor alpha (NFKBIA) => Phosphate + NF-kappa-B inhibitor alpha (NFKBIA); catalyst: Inhibitor of nuclear factor kappa-B kinase subunit beta (IKBKB), Inhibitor of nuclear factor kappa-B kinase subunit alpha (CHUK); EC 2.7.11.10; in Cytosol
16. Transport: Nuclear factor NF-kappa-B p105 subunit (NFKB1) [Cytosol] + Nuclear factor NF-kappa-B p100 subunit (NFKB2) [Cytosol] => Nuclear factor NF-kappa-B p105 subunit (NFKB1) [Nucleus] + Nuclear factor NF-kappa-B p100 subunit (NFKB2) [Nucleus]
17. Inhibitor of nuclear factor kappa-B kinase subunit beta (IKBKB) + Inhibitor of nuclear factor kappa-B kinase subunit alpha (CHUK) => Inhibitor of nuclear factor kappa-B kinase subunit beta (IKBKB) + Phosphate + Inhibitor of nuclear factor kappa-B kinase subunit alpha (CHUK); catalyst: RAC-alpha serine/threonine-protein kinase (AKT1); EC 2.7.11.1; in Cell Membrane
18. Mitogen-activated protein kinase 1 (MAPK1) => Phosphate + Mitogen-activated protein kinase 1 (MAPK1); catalyst: Dual specificity mitogen-activated protein kinase kinase 2 (MAP2K2); EC 2.7.12.2; in Cytosol
19. Dual specificity mitogen-activated protein kinase kinase 2 (MAP2K2) => Phosphate + Dual specificity mitogen-activated protein kinase kinase 2 (MAP2K2); catalyst: Ras-related protein Rap-1A (RAP1A), Serine/threonine-protein kinase B-raf (BRAF); in Cytosol
20. Dual specificity mitogen-activated protein kinase kinase 7 (MAP2K7) => Phosphate + Dual specificity mitogen-activated protein kinase kinase 7 (MAP2K7); catalyst: Mitogen-activated protein kinase kinase kinase 1 (MAP3K1); EC 2.7.11.25; in Cytosol
21. Mitogen-activated protein kinase kinase kinase 1 (MAP3K1) => Phosphate + Mitogen-activated protein kinase kinase kinase 1 (MAP3K1); catalyst: Cell division control protein 42 homolog (CDC42), Mitogen-activated protein kinase kinase kinase 4 (MAP3K4); in Cytosol
22. Rho guanine nucleotide exchange factor 7 (ARHGEF7) => Rho guanine nucleotide exchange factor 7 (ARHGEF7) (the change is not specified); in Cytosol
23. Phosphatidylinositol-4,5-bisphosphate 3-kinase catalytic subunit alpha isoform (PIK3CA) + GTPase HRas (HRAS) => Phosphatidylinositol-4,5-bisphosphate 3-kinase catalytic subunit alpha isoform (PIK3CA) + GTPase HRas (HRAS) (the change is not specified); in Cell Membrane
24. GTPase HRas (HRAS) + Guanosine triphosphate => Guanosine diphosphate + GTPase HRas (HRAS); catalyst: Rap guanine nucleotide exchange factor 2 (RAPGEF2); in Cell Membrane
25. ETS domain-containing protein Elk-1 (ELK1) => ETS domain-containing protein Elk-1 (ELK1) + Phosphate; catalyst: Mitogen-activated protein kinase 1 (MAPK1); EC 2.7.11.24; in Cytosol
26. Transport: Adenosine [Extracellular Space] => Adenosine [Cytosol]; transporter: Adenosine receptor A2b (ADORA2B)
27. Adenosine receptor A2b (ADORA2B) + Guanosine triphosphate => Guanine nucleotide-binding protein gamma-beta (GNB1, GNGT1) + Guanosine diphosphate + Guanine nucleotide-binding protein G(s) subunit alpha isoforms short (GNAS) + Adenosine receptor A2b (ADORA2B); catalyst: Guanine nucleotide-binding protein alpha-beta-gamma (GNAS, GNB1, GNGT1); in Cytosol
28. Adenylate cyclase type 2 (ADCY2) + Guanine nucleotide-binding protein G(s) subunit alpha isoforms short (GNAS) => Adenylate cyclase type 2 (ADCY2) + Guanine nucleotide-binding protein G(s) subunit alpha isoforms short (GNAS) (the change is not specified); in Cytosol
29. PIP2(16:0/16:0) => PIP3(16:0/16:0); catalyst: GTPase HRas (HRAS), Phosphatidylinositol-4,5-bisphosphate 3-kinase catalytic subunit alpha isoform (PIK3CA); in Cell Membrane
30. PIP3(16:0/16:0) => PIP3(16:0/16:0) (the change is not specified); in Cytosol
31. RAC-alpha serine/threonine-protein kinase (AKT1) + PIP3(16:0/16:0) => Phosphate + RAC-alpha serine/threonine-protein kinase (AKT1) + PIP3(16:0/16:0); catalyst: 3-phosphoinositide-dependent protein kinase 1 (PDPK1); EC 2.7.11.1; in Cell Membrane
32. 3-phosphoinositide-dependent protein kinase 1 (PDPK1) + PIP3(16:0/16:0) => 3-phosphoinositide-dependent protein kinase 1 (PDPK1) + PIP3(16:0/16:0) (the change is not specified); in Cell Membrane
33. RAC-alpha serine/threonine-protein kinase (AKT1) + PIP3(16:0/16:0) => RAC-alpha serine/threonine-protein kinase (AKT1) + PIP3(16:0/16:0) (the change is not specified); spontaneous; in Cell Membrane
34. Adenosine triphosphate => Pyrophosphate + cAMP; in Cytosol
35. Ras-related protein Rap-1A (RAP1A) + Rap guanine nucleotide exchange factor 3 (RAPGEF3) + cAMP + Guanosine triphosphate => Guanosine diphosphate + Ras-related protein Rap-1A (RAP1A); catalyst: Rap guanine nucleotide exchange factor 3 (RAPGEF3); in Cytosol
36. Rap guanine nucleotide exchange factor 2 (RAPGEF2) + cAMP => Rap guanine nucleotide exchange factor 2 (RAPGEF2); spontaneous; in Cytosol
37. cAMP => cAMP-dependent protein kinase catalytic subunit beta (PRKACB) + cAMP; catalyst: cAMP-dependent protein kinase catalytic subunit beta (PRKACB); EC 2.7.11.11; in Cytosol

## Linked pathways
Regulation of glutamate and Dopamine release in the brain via cAMP; Coronary artery vasodilation in the heart via cAMP; Apoptosis via Bcl2-associated agonist of cell death

## Proteins
Rap guanine nucleotide exchange factor 3 (RAPGEF3, O95398); Rho guanine nucleotide exchange factor 7 (ARHGEF7, Q14155); Cyclic AMP-responsive element-binding protein 1 (CREB1, P16220); Nuclear factor NF-kappa-B p105 subunit (NFKB1, P19838); GTPase HRas (HRAS, P01112); Ras-related protein Rap-1A (RAP1A, P62834); Cell division control protein 42 homolog (CDC42, P60953); Guanine nucleotide-binding protein G(s) subunit alpha isoforms short (GNAS, P63092); Inhibitor of nuclear factor kappa-B kinase subunit alpha (CHUK, O15111); Adenylate cyclase type 2 (ADCY2, Q08462); Serine/threonine-protein kinase PAK 1 (PAK1, Q13153); Adenosine receptor A2b (ADORA2B, P29275); Partitioning defective 6 homolog alpha (PARD6A, Q9NPB6); Mitogen-activated protein kinase 8 (MAPK8, P45983); Transcription factor AP-1 (JUN, P05412); Gβ (GNB1, P62873); Dual specificity mitogen-activated protein kinase kinase 7 (MAP2K7, O14733); cAMP-dependent protein kinase catalytic subunit beta (PRKACB, P22694); Guanine nucleotide-binding protein G(T) subunit gamma-T1 (GNGT1, P63211); 3-phosphoinositide-dependent protein kinase 1 (PDPK1, O15530); Ribosomal protein S6 kinase alpha-1 (RPS6KA1, Q15418); Mitogen-activated protein kinase kinase kinase 4 (MAP3K4, Q9Y6R4); Inhibitor of nuclear factor kappa-B kinase subunit beta (IKBKB, O14920); Mitogen-activated protein kinase 1 (MAPK1, P28482); Mitogen-activated protein kinase 11 (MAPK11, Q15759); Dual specificity mitogen-activated protein kinase kinase 2 (MAP2K2, P36507); Cyclic AMP-dependent transcription factor ATF-2 (ATF2, P15336); Phosphatidylinositol-4,5-bisphosphate 3-kinase catalytic subunit alpha isoform (PIK3CA, P42336); Protein kinase C zeta type (PRKCZ, Q05513); Serine/threonine-protein kinase B-raf (BRAF, P15056); RAC-alpha serine/threonine-protein kinase (AKT1, P31749); Rap guanine nucleotide exchange factor 2 (RAPGEF2, Q9Y4G8); Nuclear factor NF-kappa-B p100 subunit (NFKB2, Q00653); Bcl2-associated agonist of cell death (BAD, Q92934); NF-kappa-B inhibitor alpha (NFKBIA, P25963); ETS domain-containing protein Elk-1 (ELK1, P19419); Dual specificity mitogen-activated protein kinase kinase 6 (MAP2K6, P52564); Mitogen-activated protein kinase kinase kinase 1 (MAP3K1, Q13233)

## Metabolites
Adenosine; Adenosine triphosphate; Guanosine diphosphate; Guanosine triphosphate; PIP2(16:0/16:0); PIP3(16:0/16:0); Phosphate; Pyrophosphate; cAMP

## References
PMID 10101031, PMID 7558011, PMID 1325798, PMID 15489334, PMID 10819326, PMID 10931946, PMID 11714923, PMID 27108799, PMID 3095147